Pathway: 1,4-dihydroxy-2-naphthoate biosynthesis
Organism: Chlorobium luteolum (strain DSM 273 / BCRC 81028 / 2530) (Pelodictyon luteolum)

Class: Quinol/quinone metabolism

Sub-pathway: 1,4-dihydroxy-2-naphthoate from chorismate
Step 2 of 7: 2-succinyl-5-enolpyruvyl-6-hydroxy-3-cyclohexene-1-carboxylate synthase, gene menD (Plut_0331), UniProt Q3B612, EC 2.2.1.9
  isochorismate + 2-oxoglutarate + H(+) = 5-enolpyruvoyl-6-hydroxy-2-succinyl-cyclohex-3-ene-1-carboxylate + CO2 [RHEA:25593]
  Cofactors: Mg(2+), Mn(2+), thiamine diphosphate
  Evidence for the pathway: by sequence model
